MNXR135277: gamma-glutamyltranspeptidase family protein

Reaction: R-S-Alanylglycine + L-glutamate = R-S-Glutathione + H2O
Not balanced or not checked.
Compounds:
- R-S-Alanylglycine (MNXM726751; seedM:cpd12762)
- L-glutamate (MNXM741173; chebi:29985), C5H8NO4, charge -1, SMILES [NH3+][C@@H](CCC(=O)[O-])C(=O)[O-]
- R-S-Glutathione (MNXM734337; seedM:cpd12076), C10H15N3O6S*, charge -1, SMILES [*]SC[C@H](NC(=O)CC[C@H]([NH3+])C(=O)[O-])C(=O)NCC(=O)[O-]
- H2O (WATER; mnx:WATER), H2O, charge 0, SMILES [H]O[H]
EC numbers: 2.3.2.2 (gamma-glutamyltransferase)

The same reaction in each source database:
- ModelSEED rxn06528 (gamma-glutamyltranspeptidase family protein; (5-Glutamyl)-peptide:amino-acid 5-glutamyltransferase; R_R03916_c): H2O + R-S-Glutathione = L-Glutamate + H+ + R-S-Alanylglycine
